MNXR199312: arabinogalactan exo alpha-(1,3)-alpha-D-galactosyl-(1->3)-L-arabinofuranosidase (non-reducing end)

Reaction: alpha-D-Galp-(1->3)-L-Araf (MNXM1559484) + a cleaved type II arabinogalactan (MNXM1566351) = an alpha-D-Galp-(1->3)-alpha-L-Araf-[arabinogalactan] (MNXM1562737) + H2O (WATER)
Not balanced or not checked.
EC numbers: 3.2.1.215 (arabinogalactan exo alpha-(1,3)-alpha-D-galactosyl-(1->3)-L-arabinofuranosidase (non-reducing end))

The same reaction in each source database:
- MetaCyc RXN-22447: an alpha-D-Galp-(1->3)-alpha-L-Araf-[arabinogalactan] + H2O => alpha-D-Galp-(1->3)-L-Araf + a cleaved type II arabinogalactan
